Nuclear bodies;Plasma membrane
Organism: Homo sapiens
Source: HPA subcellular, main location

Members (6):
- BOC, C9orf153, MYO1C, NCAM2, RAPH1, TSPAN15